Relations between molecules in a Homo sapiens pathway from Biofactoid.
Pathway Commons derived these pairs by rule from the database's reactions. Any PMIDs belong to those reactions, and may not test the pair.

- Each of CCND3, CDK6 controls phosphorylation of PFKP.
- Found in complexes with one another: CCND3, CDK6 [PMID 8930396, 9447971, 14681455].

Genes (3): CCND3, CDK6, PFKP

Pathway: Fbxo7 promotes Cdk6 activity to inhibit PFKP and glycolysis in T cells.